# N-(4-Oxobutylpyrrolinium) ion
KEGG compound C22647

## Properties
  Formula: C8H14NO
  Exact mass: 140.1075
  Mol weight: 140.20

## Reactions
  N-(4-Aminobutylpyrrolinium) ion + Oxygen + H2O <=> N-(4-Oxobutylpyrrolinium) ion + Ammonia + Hydrogen peroxide (R13139, EC 1.4.3.27)
  N-(4-Oxobutylpyrrolinium) ion <=> 1-Formylpyrrolizidine + H+ (R13140, EC 1.4.3.27)

## Cross-references
  PubChem: 497620006
  ChEBI: 228189
